MNXR182463: 4,4-dimethylzymosterol 4-monooxygenase

Reaction: 3 NADH + 2 H(+) + 4,4-dimethyl-5alpha-cholesta-8,24-dien-3beta-ol + 3 O2 = 4beta-methylzymosterol-4alpha-carboxylate + 3 NAD(+) + 4 H2O
Mass and charge balanced.
EC numbers: 1.14.13.72 (Transferred entry: 1.14.18.9)

The same reaction in each source database:
- ModelSEED rxn37758 (4,4-dimethylzymosterol 4-monooxygenase; RXN-13712.c.araexp.NAD_NADH): 3 NADH + 3 O2 + 2 H+ + 14-Demethyllanosterol = 4 H2O + 3 NAD + 4alpha-Methylzymosterol-4-carboxylate
